Organism: Escherichia coli (strain ATCC 8739 / DSM 1576 / NBRC 3972 / NCIMB 8545 / WDCM 00012 / Crooks)

Sub-pathway: L-leucine from 3-methyl-2-oxobutanoate
Step 1 of 4: 2-isopropylmalate synthase, gene leuA (EcolC_3583), UniProt B1IRA4, EC 2.3.3.13
  3-methyl-2-oxobutanoate + acetyl-CoA + H2O = (2S)-2-isopropylmalate + CoA + H(+) [RHEA:21524]
  Cofactors: Mn(2+)
  Location: Cytoplasm
  Function: Catalyzes the condensation of the acetyl group of acetyl-CoA with 3-methyl-2-oxobutanoate (2-ketoisovalerate) to form 3-carboxy-3-hydroxy-4-methylpentanoate (2-isopropylmalate).
  Evidence for the pathway: by sequence model
Step 2 of 4: 3-isopropylmalate dehydratase large subunit, gene leuC (EcolC_3585), UniProt B1IRA6, EC 4.2.1.33
  (2R,3S)-3-isopropylmalate = (2S)-2-isopropylmalate [RHEA:32287]
  Cofactors: [4Fe-4S] cluster
  Evidence for the pathway: by sequence model
Step 2 of 4: 3-isopropylmalate dehydratase small subunit, gene leuD (EcolC_3586), UniProt B1IRA7, EC 4.2.1.33
  (2R,3S)-3-isopropylmalate = (2S)-2-isopropylmalate [RHEA:32287]
  Function: Catalyzes the isomerization between 2-isopropylmalate and 3-isopropylmalate, via the formation of 2-isopropylmaleate.
  Evidence for the pathway: by sequence model

Pathway: L-leucine biosynthesis (amino-acid biosynthesis) in Escherichia coli (strain ATCC 8739 / DSM 1576 / NBRC 3972 / NCIMB 8545 / WDCM 00012 / Crooks).
